Candidate Homo sapiens genes, from OCR of the figure and alias matching: VNN1, NUDT8

Caption: In the fed state, food-derived CoA is likely the main source of Pan, which is released in the bloodstream by the action of the extracellular degradation pathway in the intestine. The concentration of Pan in the blood is also regulated by urinary excretion. In the liver, feeding after a fast stimulates the intracellular degradation pathway to achieve a net decrease in total intracellular CoA levels, mainly driven by a decline in the concentration of free CoA. In the fasted state, systemic VNN1 levels raise considerably in the blood and this enzyme could be involved in the recycling of Pan released from damaged cells or exocytosis. Another source of Pan is the microbiota. The contribution of recycled cellular content and microbiota to the circulating levels of Pan is currently unknown (dotted lines). Supported by decreased urinary excretion, Pan levels in the blood increase in the fasted state, making more substrate available for the increase in CoA synthesis observed in the liver. Concurrently, hepatic NUDT7 expression decreases. While NUDT8 levels remain unchanged with fasting and feeding, other mechanisms (allosteric and/or post-translational regulation) could modulate the activity of this mitochondrial enzyme, which would be expected to be higher in the fed state compared to the fasted state.
Paper: Regulation of coenzyme A levels by degradation: the ‘Ins and Outs’. Philippe Naquet, et al. Prog Lipid Res. ;78:101028-101028. PMC7234920, F3
Pathway figure: Extracellular and intracellular degradation pathways for CoA in the fed and fasted states
